Pathway figure: A negative feedback role of miR-326 in the Shh signaling pathway
Paper: miR-326 Is Downstream of Sonic Hedgehog Signaling and Regulates the Expression of Gli2 and Smoothened. Zhihua Jiang, et al. Am J Respir Cell Mol Biol. 2014 Aug;51(2):273-283. PMC4148035, F6
Text mining of the figure suggests these Homo sapiens genes: SHH, SMO, GLI2
Text mining of the figure suggests these Mus musculus genes: Shh, Smo, Gli2
